TLR3-IRF3 signaling pathway
KEGG network element N00149, Homo sapiens
Type: Reference

Definition:
TLR3 -> TICAM1 -> TRAF3 -> (IKBKE+TBK1) -> IRF3 -> (CREBBP,EP300) => IFNB1

Steps:
(1) TLR3 activates TICAM1.
(2) TICAM1 activates TRAF3.
(3) TRAF3 activates (IKBKE+TBK1).
(4) (IKBKE+TBK1) activates IRF3.
(5) IRF3 activates (CREBBP,EP300).
(6) (CREBBP,EP300) induces expression of IFNB1.

Genes:
- TLR3; toll like receptor 3 (GeneID 7098)
- TICAM1; toll like receptor adaptor molecule 1 (GeneID 148022)
- TRAF3; TNF receptor associated factor 3 (GeneID 7187)
- IKBKE; inhibitor of nuclear factor kappa B kinase subunit epsilon (GeneID 9641)
- TBK1; TANK binding kinase 1 (GeneID 29110)
- IRF3; interferon regulatory factor 3 (GeneID 3661)
- CREBBP; CREB binding protein (GeneID 1387)
- EP300; E1A binding protein p300 (GeneID 2033)
- IFNB1; interferon beta 1 (GeneID 3456)

Network maps:
- TLR signaling (nt06517)
- Hepatocellular carcinoma (nt06263)
- Hepatitis B virus (HBV) (nt06162)
- Hepatitis C virus (HCV) (nt06163)
- Kaposi sarcoma-associated herpesvirus (KSHV) (nt06164)
- Human papillomavirus (HPV) (nt06166)

Pathways:
- Toll-like receptor signaling pathway (hsa04620)

References:
- Uematsu S and Akira S. Toll-like receptors and Type I interferons. J Biol Chem 282:15319-23 (2007) doi:10.1074/jbc.R700009200
- Akira S et al. Pathogen recognition and innate immunity. Cell 124:783-801 (2006) doi:10.1016/j.cell.2006.02.015
- Gauzzi MC et al. Dissecting TLR3 signalling in dendritic cells. Immunobiology 215:713-23 (2010) doi:10.1016/j.imbio.2010.05.008
- Boo KH and Yang JS. Intrinsic cellular defenses against virus infection by antiviral type I interferon. Yonsei Med J 51:9-17 (2010) doi:10.3349/ymj.2010.51.1.9
